Organism: Macaca fascicularis (Crab-eating macaque) (Cynomolgus monkey)

Member: Type II inositol 3,4-bisphosphate 4-phosphatase, gene INPP4B, UniProt Q4R4D7, EC 3.1.3.66
  a 1,2-diacyl-sn-glycero-3-phospho-(1D-myo-inositol-3,4-bisphosphate) + H2O = a 1,2-diacyl-sn-glycero-3-phospho-(1D-myo-inositol-3-phosphate) + phosphate [RHEA:17193]
  1D-myo-inositol 1,3,4-trisphosphate + H2O = 1D-myo-inositol 1,3-bisphosphate + phosphate [RHEA:43392]
  1D-myo-inositol 3,4-bisphosphate + H2O = 1D-myo-inositol 3-phosphate + phosphate [RHEA:43388]
  Regulation: Strongly inhibited by inositol hexakisphosphate.
  Function: Catalyzes the hydrolysis of the 4-position phosphate of phosphatidylinositol 3,4-bisphosphate, inositol 1,3,4-trisphosphate and inositol 3,4-bisphosphate (By similarity). Plays a role in the late stages of macropinocytosis by dephosphorylating phosphatidylinositol 3,4-bisphosphate in membrane ruffles (By similarity). The lipid phosphatase activity is critical for tumor suppressor function. Antagonizes the PI3K-AKT/PKB signaling pathway by dephosphorylating phosphoinositides and thereby modulating cell cycle progression and cell survival (By similarity).
  Evidence for the pathway: by similarity

Pathway: phosphatidylinositol signaling pathway (signal transduction) in Macaca fascicularis (Crab-eating macaque) (Cynomolgus monkey).
